MNXR191421: Beta-apiosyl-beta-glucosidase

Reaction: beta-D-apiofuranosyl-(1->6)-D-glucose (MNXM1106905) + dalnigrein (MNXM17145) + H(+) (MNXM1) = dalnigrein 7-O-beta-D-apiofuranosyl-(1-6)-beta-D-glucopyranoside (MNXM8516) + H2O (WATER)
Mass and charge balanced.
Compounds:
- beta-D-apiofuranosyl-(1->6)-D-glucose (MNXM1106905; metacycM:CPD-9004), C11H20O10, charge 0, SMILES OC[C@@]1(O)CO[C@@H](OC[C@H]2O[C@@H](O)[C@H](O)[C@@H](O)[C@@H]2O)[C@@H]1O
- dalnigrein (MNXM17145; chebi:83859), C19H17O7, charge -1, SMILES COC1=CC(OC)=C(OC)C=C1C1=COC2=CC([O-])=C(OC)C=C2C1=O
- H(+) (MNXM1; mnx:PROTON), H, charge 1, SMILES [H+]
- dalnigrein 7-O-beta-D-apiofuranosyl-(1-6)-beta-D-glucopyranoside (MNXM8516; metacycM:CPD-9695), C30H36O16, charge 0, SMILES COC1=CC(OC)=C(C2=COC3=C(C=C(OC)C(O[C@@H]4O[C@@H](CO[C@@H]5OC[C@](O)(CO)[C@H]5O)[C@@H](O)[C@H](O)[C@H]4O)=C3)C2=O)C=C1OC
- H2O (WATER; mnx:WATER), H2O, charge 0, SMILES [H]O[H]
EC numbers: 3.2.1.-; 3.2.1.161 (beta-apiosyl-beta-glucosidase)

The same reaction in each source database:
- MetaCyc 3.2.1.161-RXN: dalnigrein 7-O-beta-D-apiofuranosyl-(1-6)-beta-D-glucopyranoside + H2O => dalnigrein + beta-D-apiofuranosyl-(1->6)-D-glucose
- ModelSEED rxn17939 (Beta-apiosyl-beta-glucosidase; 3.2.1.161-RXN.c): H2O + 7-beta-D-apiofuranosyl-(1->6)-beta-D-glucopyranosyloxy) isoflavonoid = H+ + beta-D-apiofuranosyl-(1->6)-D-glucose + dalnigrein
